Caption: Apicoplast proteins and pathways are colored according to gene deletion results (dispensable = green, essential = orange, and essential for apicoplast maintenance = red). Pyruvate kinase II (PyrKII) generates nucleoside triphosphate (NTP) products used for transcription, translation, and for several metabolic pathways including the synthesis of fatty acids (FA), isoprenoids (isopr) and iron-sulfur clusters (FeS). The dispensability of the triose phosphate isomerase (TPI) suggests that glyceraldehyde-3-phosphate (GA3P) may be directly imported by oTPT/iTPT for use in the isoprenoid synthesis pathway (gray arrow). This result also indicates that malaria parasites do not rely on a two-enzyme reductive pathway involving TPI and a hypothetical GAPDH enzyme.
Paper: The NTP generating activity of pyruvate kinase II is critical for apicoplast maintenance in Plasmodium falciparum. Russell P Swift, et al. eLife. 2020;9:e50807. PMC7556864, Figure 7
Pathway figure: Roles of carbon metabolism proteins in the apicoplast
